E2O-MONOMER (cpd29214) in ModelSEED biochemistry

Consumed in:
- E2O-MONOMER + LIPOYL-ACP <=> ACP + SUCB-LIPOATE (rxn28555)
- ATP + (R)-Lipoic acid + E2O-MONOMER <=> PPi + AMP + SUCB-LIPOATE (rxn28557)